bisphenol A (part 28 of 39)
Homo sapiens, Comparative Toxicogenomics Database, MeSH C006780

- bisphenol A results in increased expression of and affects the localization of PLK1 protein (PMID 30980863)
- [bisphenol A co-treated with Fulvestrant] results in decreased methylation of PLOD2 gene (PMID 31601247)
- [bisphenol A co-treated with Fulvestrant] results in increased methylation of PLOD3 gene (PMID 31601247)
- [bisphenol A co-treated with Fulvestrant] results in decreased methylation of PLP2 gene (PMID 31601247)
- [bisphenol A co-treated with Fulvestrant] results in decreased methylation of PLPP1 gene (PMID 31601247)
- [bisphenol A co-treated with Fulvestrant] results in increased methylation of PLPP3 gene (PMID 31601247)
- [bisphenol A co-treated with Fulvestrant] results in increased methylation of PLPPR2 gene (PMID 31601247)
- [bisphenol A co-treated with Fulvestrant] results in increased methylation of PLPPR5 gene (PMID 31601247)
- [bisphenol A co-treated with Fulvestrant] results in increased methylation of PLS3 gene (PMID 31601247)
- [[ginger extract results in increased abundance of Oils, Volatile] which co-treated with bisphenol A] affects the expression of PLSCR1 protein (PMID 33376534)
- [bisphenol A co-treated with Fulvestrant] results in decreased methylation of PLVAP gene (PMID 31601247)
- [bisphenol A co-treated with Fulvestrant] results in decreased methylation of PLXNA2 gene (PMID 31601247)
- [bisphenol A co-treated with Fulvestrant] results in decreased methylation of PLXNA4 gene (PMID 31601247)
- [bisphenol A co-treated with Fulvestrant] results in decreased methylation of PLXNC1 gene (PMID 31601247)
- [bisphenol A co-treated with Fulvestrant] affects the methylation of PMEPA1 gene (PMID 31601247)
- [bisphenol A co-treated with Fulvestrant] results in decreased methylation of PMFBP1 gene (PMID 31601247)
- [bisphenol A co-treated with Fulvestrant] results in decreased methylation of PML gene (PMID 31601247)
- [bisphenol A co-treated with Fulvestrant] results in decreased methylation of PMP2 gene (PMID 31601247)
- [bisphenol A co-treated with Fulvestrant] results in decreased methylation of PMS1 gene (PMID 31601247)
- [bisphenol A co-treated with Fulvestrant] results in increased methylation of PNKD gene (PMID 31601247)
- [bisphenol A co-treated with Fulvestrant] results in increased methylation of PNMA8B gene (PMID 31601247)
- [bisphenol A co-treated with Fulvestrant] affects the methylation of PNOC gene (PMID 31601247)
- [bisphenol A co-treated with Fulvestrant] results in decreased methylation of PNPLA4 gene (PMID 31601247)
- [bisphenol A co-treated with Fulvestrant] results in decreased methylation of PNPLA5 gene (PMID 31601247)
- [bisphenol A co-treated with Fulvestrant] results in decreased methylation of PNPLA6 gene (PMID 31601247)
- [bisphenol A co-treated with Fulvestrant] results in increased methylation of PNPLA7 gene (PMID 31601247)
- [bisphenol A co-treated with Fulvestrant] results in decreased methylation of PNRC1 gene (PMID 31601247)
- [ginger extract results in increased abundance of Oils, Volatile] inhibits the reaction [bisphenol A results in increased expression of POFUT1 protein] (PMID 33376534)
- [bisphenol A co-treated with Fulvestrant] results in increased methylation of POFUT3 gene (PMID 31601247)
- [bisphenol A co-treated with Fulvestrant] results in increased methylation of POGLUT1 gene (PMID 31601247)
- Melatonin inhibits the reaction [bisphenol A results in decreased expression of POLB mRNA] (PMID 36633214)
- Melatonin inhibits the reaction [bisphenol A results in decreased expression of POLD3 mRNA] (PMID 36633214)
- [bisphenol A co-treated with Fulvestrant] results in decreased methylation of POLN gene (PMID 31601247)
- [bisphenol A co-treated with Fulvestrant] results in increased methylation of POLR1A gene (PMID 31601247)
- [bisphenol A co-treated with Fulvestrant] results in increased methylation of POLR3D gene (PMID 31601247)
- [bisphenol A co-treated with Fulvestrant] results in decreased methylation of POLR3E gene (PMID 31601247)
- [[ginger extract results in increased abundance of Oils, Volatile] which co-treated with bisphenol A] affects the expression of POM121 protein (PMID 33376534)
- [bisphenol A co-treated with Fulvestrant] results in decreased methylation of POM121L2 gene (PMID 31601247)
- [bisphenol A co-treated with Fulvestrant] results in increased methylation of POU2AF2 gene (PMID 31601247)
- bisphenol A affects the reaction [Bucladesine affects the expression of POU5F1 mRNA] (PMID 31400064)
- bisphenol A affects the reaction [Bucladesine affects the expression of POU5F1 protein] (PMID 31400064)
- [bisphenol A co-treated with perfluorooctanoic acid co-treated with bisphenol S co-treated with perfluorooctane sulfonic acid] results in increased expression of POU5F1 mRNA (PMID 37834465)
- Melatonin inhibits the reaction [bisphenol A results in increased expression of POU5F1 mRNA] (PMID 27551335)
- Melatonin inhibits the reaction [bisphenol A results in increased expression of POU5F1 protein] (PMID 27551335)
- bisphenol A binds to and results in increased activity of PPARD protein (PMID 34627044)
- 2-chloro-5-nitrobenzanilide inhibits the reaction [bisphenol A results in increased expression of PPARG mRNA] (PMID 31075703)
- 4-phenylbutyric acid inhibits the reaction [bisphenol A results in increased expression of PPARG mRNA] (PMID 36670177)
- bisphenol A analog binds to and results in increased activity of PPARG protein (PMID 21622942)
- bisphenol A binds to and results in decreased activity of PPARG protein (PMID 34186270)
- bisphenol A binds to and results in increased activity of PPARG protein (PMID 21622942, 24155963, 27633901)
- [bisphenol A co-treated with bisphenol F co-treated with bisphenol S] results in increased expression of PPARG mRNA (PMID 35736896)
- [bisphenol A co-treated with bisphenol F co-treated with bisphenol S] results in increased expression of PPARG protein (PMID 35736896)
- bisphenol A inhibits the reaction [Rosiglitazone results in increased activity of PPARG protein] (PMID 30138673, 30408883)
- Fulvestrant inhibits the reaction [bisphenol A results in increased expression of PPARG mRNA] (PMID 32623698)
- RTKI cpd inhibits the reaction [bisphenol A results in increased expression of PPARG mRNA] (PMID 31075703)
- SREBF1 protein affects the reaction [bisphenol A results in increased expression of PPARG mRNA] (PMID 28483554)
- sulforaphane inhibits the reaction [bisphenol A results in increased expression of PPARG mRNA] (PMID 36670177)
- U 0126 inhibits the reaction [bisphenol A results in increased expression of PPARG mRNA] (PMID 31075703)
- 6-chloro-2,3,4,9-tetrahydro-1H-carbazole-1-carboxamide inhibits the reaction [Melatonin inhibits the reaction [bisphenol A results in decreased expression of PPARGC1A protein]] (PMID 36549428)
- [bisphenol A co-treated with Fulvestrant] affects the methylation of PPARGC1A gene (PMID 31601247)
- [bisphenol A co-treated with Melatonin] results in increased expression of PPARGC1A protein (PMID 36549428)
- Calcitriol inhibits the reaction [bisphenol A results in decreased expression of PPARGC1A protein] (PMID 38421590)
- Melatonin inhibits the reaction [bisphenol A results in decreased expression of PPARGC1A protein] (PMID 36549428)
- PPARGC1A protein promotes the reaction [bisphenol A results in increased expression of VIM protein] (PMID 35597549)
- [Tamoxifen co-treated with bisphenol A] results in increased expression of PPARGC1A mRNA (PMID 30467747)
- bisphenol A affects the reaction [Tamoxifen affects the expression of PPARGC1B mRNA] (PMID 30467747)
- [bisphenol A co-treated with Tamoxifen] results in increased expression of PPARGC1B mRNA (PMID 30467747)
- [bisphenol A co-treated with Fulvestrant] results in decreased methylation of PPFIBP2 gene (PMID 31601247)
- [[ginger extract results in increased abundance of Oils, Volatile] which co-treated with bisphenol A] affects the expression of PPIP5K2 protein (PMID 33376534)
- [bisphenol A co-treated with Fulvestrant] results in increased methylation of PPL gene (PMID 31601247)
- [naringenin co-treated with bisphenol A] results in increased expression of PPM1D mRNA (PMID 36235125)
- [naringenin metabolite co-treated with bisphenol A] results in increased expression of PPM1D mRNA (PMID 36235125)
- [bisphenol A co-treated with Fulvestrant] results in increased methylation of PPP1R12C gene (PMID 31601247)
- [bisphenol A co-treated with Fulvestrant] results in increased methylation of PPP1R1A gene (PMID 31601247)
- [bisphenol A co-treated with Fulvestrant] results in increased methylation of PPP1R26 gene (PMID 31601247)
- [bisphenol A co-treated with Fulvestrant] results in increased methylation of PPP1R36 gene (PMID 31601247)
- [bisphenol A co-treated with Fulvestrant] results in increased methylation of PPP2R2A gene (PMID 31601247)
- [bisphenol A co-treated with Fulvestrant] affects the methylation of PPP2R2B gene (PMID 31601247)
- [bisphenol A co-treated with Fulvestrant] results in decreased methylation of PPP2R2C gene (PMID 31601247)
- [bisphenol A co-treated with Fulvestrant] results in increased methylation of PPP2R5C gene (PMID 31601247)
- [[ginger extract results in increased abundance of Oils, Volatile] which co-treated with bisphenol A] affects the expression of PPP2R5C protein (PMID 33376534)
- [bisphenol A co-treated with Fulvestrant] results in increased methylation of PPP3CC gene (PMID 31601247)
- [[ginger extract results in increased abundance of Oils, Volatile] which co-treated with bisphenol A] affects the expression of PPP3R1 protein (PMID 33376534)
- [bisphenol A co-treated with Fulvestrant] results in increased methylation of PPP4R1L gene (PMID 31601247)
- [bisphenol A co-treated with Fulvestrant] results in increased methylation of PPP5C gene (PMID 31601247)
- [ginger extract results in increased abundance of Oils, Volatile] inhibits the reaction [bisphenol A results in increased expression of PRAF2 protein] (PMID 33376534)
- [bisphenol A co-treated with Fulvestrant] results in increased methylation of PRAM1 gene (PMID 31601247)
- [bisphenol A co-treated with Fulvestrant] results in increased methylation of PRCC gene (PMID 31601247)
- [bisphenol A co-treated with Fulvestrant] results in decreased methylation of PRDM13 gene (PMID 31601247)
- [bisphenol A co-treated with Fulvestrant] affects the methylation of PRDM16 gene (PMID 31601247)
- [bisphenol A co-treated with Fulvestrant] results in increased methylation of PRDM4 gene (PMID 31601247)
- [bisphenol A co-treated with Fulvestrant] affects the methylation of PRDM6 gene (PMID 31601247)
- [bisphenol A co-treated with Fulvestrant] results in increased methylation of PRECSIT gene (PMID 31601247)
- [bisphenol A co-treated with Fulvestrant] results in increased methylation of PRIM2 gene (PMID 31601247)
- [bisphenol A co-treated with Fulvestrant] results in decreased methylation of PRKAB1 gene (PMID 31601247)
- [bisphenol A co-treated with Fulvestrant] results in increased methylation of PRKAG2 gene (PMID 31601247)
- [bisphenol A co-treated with Fulvestrant] results in decreased methylation of PRKAR1B gene (PMID 31601247)
- [naringenin co-treated with bisphenol A] results in increased expression of PRKCA mRNA (PMID 36235125)
- [naringenin metabolite co-treated with bisphenol A] results in increased expression of PRKCA mRNA (PMID 36235125)
- [bisphenol A co-treated with Fulvestrant] results in increased methylation of PRKCB gene (PMID 31601247)
- [bisphenol A co-treated with Fulvestrant] results in increased methylation of PRKCH gene (PMID 31601247)
- [bisphenol A co-treated with Fulvestrant] results in increased methylation of PRKCZ gene (PMID 31601247)
- [bisphenol A co-treated with Fulvestrant] results in decreased methylation of PRKD3 gene (PMID 31601247)
- bisphenol A inhibits the reaction [PRKDC protein binds to XRCC5 protein] (PMID 23227178)
- bisphenol A promotes the reaction [2-morpholin-4-yl-6-thianthren-1-yl-pyran-4-one results in decreased phosphorylation of PRKDC protein] (PMID 23227178)
- bisphenol A promotes the reaction [2-(morpholin-4-yl)benzo(h)chromen-4-one results in decreased phosphorylation of PRKDC protein] (PMID 23227178)
- bisphenol A results in decreased activity of and results in decreased phosphorylation of PRKDC protein (PMID 23227178)
- [bisphenol A co-treated with Fulvestrant] results in increased methylation of PRKG1 gene (PMID 31601247)
- [bisphenol A co-treated with Fulvestrant] results in increased methylation of PRKN gene (PMID 31601247)
- [bisphenol A co-treated with Fulvestrant] results in decreased methylation of PRL gene (PMID 31601247)
- [bisphenol A co-treated with Fulvestrant] results in increased methylation of PRMT8 gene (PMID 31601247)
- [bisphenol A co-treated with Fulvestrant] results in decreased methylation of PRNT gene (PMID 31601247)
- [bisphenol A co-treated with Fulvestrant] results in decreased methylation of PROSER2 gene (PMID 31601247)
- [bisphenol A co-treated with Fulvestrant] results in decreased methylation of PROX2 gene (PMID 31601247)
- [bisphenol A co-treated with Fulvestrant] affects the methylation of PRPF18 gene (PMID 31601247)
- [bisphenol A co-treated with Fulvestrant] results in decreased methylation of PRPF40A gene (PMID 31601247)
- [bisphenol A co-treated with Fulvestrant] results in increased methylation of PRPSAP2 gene (PMID 31601247)
- [bisphenol A co-treated with Fulvestrant] results in decreased methylation of PRR16 gene (PMID 31601247)
- [bisphenol A co-treated with Fulvestrant] results in increased methylation of PRRC1 gene (PMID 31601247)
- [bisphenol A co-treated with Fulvestrant] results in increased methylation of PRRC2A gene (PMID 31601247)
- [bisphenol A co-treated with Fulvestrant] results in decreased methylation of PRRC2B gene (PMID 31601247)
- [bisphenol A co-treated with Fulvestrant] results in decreased methylation of PRRX1 gene (PMID 31601247)
- [bisphenol A co-treated with Fulvestrant] results in decreased methylation of PRRX2 gene (PMID 31601247)
- [bisphenol A co-treated with Fulvestrant] results in decreased methylation of PRSS21 gene (PMID 31601247)
- [bisphenol A co-treated with Fulvestrant] results in increased methylation of PRSS23 gene (PMID 31601247)
- [bisphenol A co-treated with Fulvestrant] results in decreased methylation of PRSS55 gene (PMID 31601247)
- [bisphenol A co-treated with Fulvestrant] results in increased methylation of PRTFDC1 gene (PMID 31601247)
- [bisphenol A co-treated with Fulvestrant] results in increased methylation of PRTG gene (PMID 31601247)
- [[ginger extract results in increased abundance of Oils, Volatile] which co-treated with bisphenol A] affects the expression of PSAP protein (PMID 33376534)
- [bisphenol A co-treated with Fulvestrant] results in decreased methylation of PSMB8 gene (PMID 31601247)
- [bisphenol A co-treated with Fulvestrant] results in decreased methylation of PSMB9 gene (PMID 31601247)
- [[ginger extract results in increased abundance of Oils, Volatile] which co-treated with bisphenol A] affects the expression of PSMD14 protein (PMID 33376534)
- [[ginger extract results in increased abundance of Oils, Volatile] which co-treated with bisphenol A] affects the expression of PSMD4 protein (PMID 33376534)
- [[ginger extract results in increased abundance of Oils, Volatile] which co-treated with bisphenol A] affects the expression of PSMG4 protein (PMID 33376534)
- [[ginger extract results in increased abundance of Oils, Volatile] which co-treated with bisphenol A] affects the expression of PSPC1 protein (PMID 33376534)
- [bisphenol A co-treated with Fulvestrant] results in increased methylation of PSTPIP2 gene (PMID 31601247)
- [bisphenol A co-treated with Fulvestrant] results in decreased methylation of PTCHD1 gene (PMID 31601247)
- [bisphenol A co-treated with mono-(2-ethylhexyl)phthalate] results in decreased expression of PTEN mRNA (PMID 34910997)
- [bisphenol A co-treated with mono-(2-ethylhexyl)phthalate] results in decreased expression of PTEN protein (PMID 34910997)
- [bisphenol A co-treated with tubastatin A] results in increased expression of PTEN mRNA (PMID 34910997)
- Curcumin inhibits the reaction [bisphenol A results in increased expression of PTEN protein] (PMID 24831732)
- [mono-(2-ethylhexyl)phthalate co-treated with bisphenol A co-treated with tubastatin A] results in increased expression of PTEN mRNA (PMID 34910997)
- [naringenin metabolite co-treated with bisphenol A] results in increased expression of PTEN mRNA (PMID 36235125)
- [bisphenol A co-treated with Fulvestrant] results in increased methylation of PTGER2 gene (PMID 31601247)
- [bisphenol A co-treated with Fulvestrant] results in decreased methylation of PTGR3 gene (PMID 31601247)
- 2-(2-amino-3-methoxyphenyl)-4H-1-benzopyran-4-one inhibits the reaction [bisphenol A results in increased expression of PTGS2 mRNA] (PMID 28709031)
- 2-(2-amino-3-methoxyphenyl)-4H-1-benzopyran-4-one inhibits the reaction [bisphenol A results in increased expression of PTGS2 protein] (PMID 28709031)
- 3-(4-methylphenylsulfonyl)-2-propenenitrile inhibits the reaction [bisphenol A results in increased expression of PTGS2 mRNA] (PMID 28709031)
- 3-(4-methylphenylsulfonyl)-2-propenenitrile inhibits the reaction [bisphenol A results in increased expression of PTGS2 protein] (PMID 28709031)
- Acetylcysteine inhibits the reaction [bisphenol A promotes the reaction [Selenium deficiency results in increased expression of PTGS2 mRNA]] (PMID 37422542)
- Acetylcysteine inhibits the reaction [bisphenol A promotes the reaction [Selenium deficiency results in increased expression of PTGS2 protein]] (PMID 37422542)
- Acetylcysteine inhibits the reaction [bisphenol A results in increased expression of PTGS2 mRNA] (PMID 33437163)
- Acetylcysteine inhibits the reaction [bisphenol A results in increased expression of PTGS2 protein] (PMID 33437163)
- Asian ginseng inhibits the reaction [bisphenol A results in increased expression of PTGS2 mRNA] (PMID 33437163)
- Asian ginseng inhibits the reaction [bisphenol A results in increased expression of PTGS2 protein] (PMID 33437163)
- bisphenol A promotes the reaction [Selenium deficiency results in increased expression of PTGS2 mRNA] (PMID 37422542)
- bisphenol A promotes the reaction [Selenium deficiency results in increased expression of PTGS2 protein] (PMID 37422542)
- Chloroquine inhibits the reaction [bisphenol A results in increased expression of PTGS2 protein] (PMID 38103660, 38326183)
- Deferoxamine inhibits the reaction [bisphenol A results in increased expression of PTGS2 protein] (PMID 38103660, 38326183)
- Drugs, Chinese Herbal inhibits the reaction [bisphenol A results in increased expression of PTGS2 mRNA] (PMID 19415476)
- ferrostatin-1 inhibits the reaction [bisphenol A results in increased expression of PTGS2 protein] (PMID 38103660, 38326183)
- Fulvestrant inhibits the reaction [bisphenol A results in increased expression of PTGS2 mRNA] (PMID 26546977)
- necrostatin-1 inhibits the reaction [bisphenol A promotes the reaction [Selenium deficiency results in increased expression of PTGS2 mRNA]] (PMID 37422542)
- necrostatin-1 inhibits the reaction [bisphenol A promotes the reaction [Selenium deficiency results in increased expression of PTGS2 protein]] (PMID 37422542)
- PTGS2 polymorphism affects the susceptibility to bisphenol A (PMID 26922413)
- U 0126 inhibits the reaction [bisphenol A results in increased expression of PTGS2 mRNA] (PMID 26546977)
- WWTR1 protein affects the reaction [bisphenol A results in increased expression of PTGS2 protein] (PMID 38326183)
- YAP1 protein affects the reaction [bisphenol A results in increased expression of PTGS2 protein] (PMID 38326183)
- YAP1 protein inhibits the reaction [bisphenol A results in increased expression of PTGS2 protein] (PMID 38103660)
- [bisphenol A co-treated with Fulvestrant] results in decreased methylation of PTH2R gene (PMID 31601247)
- [RTKI cpd co-treated with bisphenol A] results in increased phosphorylation of PTK2 protein (PMID 32325111)
- [bisphenol A co-treated with Fulvestrant] results in increased methylation of PTK6 gene (PMID 31601247)
- [ginger extract results in increased abundance of Oils, Volatile] inhibits the reaction [bisphenol A results in increased expression of PTPA protein] (PMID 33376534)
- [bisphenol A co-treated with Fulvestrant] results in increased methylation of PTPDC1 gene (PMID 31601247)
- [bisphenol A co-treated with Fulvestrant] results in decreased methylation of PTPN21 gene (PMID 31601247)
- [bisphenol A co-treated with Fulvestrant] results in increased methylation of PTPN23 gene (PMID 31601247)
- [bisphenol A co-treated with Fulvestrant] affects the methylation of PTPRB gene (PMID 31601247)
- [bisphenol A co-treated with Fulvestrant] results in increased methylation of PTPRE gene (PMID 31601247)
- [bisphenol A co-treated with Fulvestrant] results in decreased methylation of PTPRF gene (PMID 31601247)
- [bisphenol A co-treated with Fulvestrant] results in increased methylation of PTPRG gene (PMID 31601247)
- [bisphenol A co-treated with Fulvestrant] results in decreased methylation of PTPRJ gene (PMID 31601247)
- [bisphenol A co-treated with Fulvestrant] results in increased methylation of PTPRK gene (PMID 31601247)
- [bisphenol A co-treated with Fulvestrant] results in increased methylation of PTPRM gene (PMID 31601247)
- [bisphenol A co-treated with Fulvestrant] affects the methylation of PTPRN2 gene (PMID 31601247)
- [bisphenol A co-treated with Fulvestrant] results in decreased methylation of PTPRO gene (PMID 31601247)
- [bisphenol A co-treated with Fulvestrant] results in increased methylation of PTPRQ gene (PMID 31601247)
- [bisphenol A co-treated with Fulvestrant] results in decreased methylation of PTPRR gene (PMID 31601247)
- [bisphenol A co-treated with Fulvestrant] results in increased methylation of PTPRS gene (PMID 31601247)
- [naringenin metabolite co-treated with bisphenol A] results in increased expression of PTTG1 mRNA (PMID 36235125)
- [bisphenol A co-treated with Fulvestrant] results in decreased methylation of PUDP gene (PMID 31601247)
- [bisphenol A co-treated with Fulvestrant] affects the methylation of PUM3 gene (PMID 31601247)
- [bisphenol A co-treated with Fulvestrant] results in decreased methylation of PUS10 gene (PMID 31601247)
- [bisphenol A co-treated with Fulvestrant] results in increased methylation of PVT1 gene (PMID 31601247)
- [bisphenol A co-treated with Fulvestrant] results in decreased methylation of PXDNL gene (PMID 31601247)
- [bisphenol A co-treated with Fulvestrant] results in decreased methylation of PXN gene (PMID 31601247)
- epigallocatechin gallate inhibits the reaction [bisphenol A affects the expression of PYCARD mRNA] (PMID 35439536)
- [bisphenol A co-treated with Fulvestrant] results in increased methylation of QNG1 gene (PMID 31601247)
- [bisphenol A co-treated with Fulvestrant] results in increased methylation of QTGAL gene (PMID 31601247)
- [bisphenol A co-treated with Fulvestrant] results in increased methylation of R3HDM1 gene (PMID 31601247)
- [bisphenol A co-treated with Fulvestrant] results in increased methylation of RAB11FIP3 gene (PMID 31601247)
- [bisphenol A co-treated with Fulvestrant] results in decreased methylation of RAB11FIP4 gene (PMID 31601247)
- [Phenolsulfonphthalein deficiency co-treated with bisphenol A deficiency] results in increased expression of RAB12 protein (PMID 31629898)
- [Phenolsulfonphthalein deficiency co-treated with bisphenol A deficiency] results in increased expression of RAB14 protein (PMID 31629898)
- [bisphenol A co-treated with Fulvestrant] results in increased methylation of RAB20 gene (PMID 31601247)
- [Phenolsulfonphthalein deficiency co-treated with bisphenol A deficiency] results in increased expression of RAB24 protein (PMID 31629898)
- [bisphenol A co-treated with Fulvestrant] results in decreased methylation of RAB27A gene (PMID 31601247)
- [Phenolsulfonphthalein deficiency co-treated with bisphenol A deficiency] results in increased expression of RAB27A protein (PMID 31629898)
- [Phenolsulfonphthalein deficiency co-treated with bisphenol A deficiency] results in increased expression of RAB27B protein (PMID 31629898)
- [bisphenol A co-treated with Fulvestrant] results in increased methylation of RAB31 gene (PMID 31601247)
- [bisphenol A co-treated with Fulvestrant] results in increased methylation of RAB3IL1 gene (PMID 31601247)
- [bisphenol A co-treated with Fulvestrant] results in increased methylation of RAB40C gene (PMID 31601247)
- [bisphenol A co-treated with Fulvestrant] results in increased methylation of RAB44 gene (PMID 31601247)
- [Phenolsulfonphthalein deficiency co-treated with bisphenol A] results in increased expression of RAB5C protein (PMID 31629898)
- [bisphenol A co-treated with Fulvestrant] results in decreased methylation of RABGAP1L gene (PMID 31601247)
- [bisphenol A co-treated with Fulvestrant] results in decreased methylation of RABGGTB gene (PMID 31601247)
- [[ginger extract results in increased abundance of Oils, Volatile] which co-treated with bisphenol A] affects the expression of RAC2 protein (PMID 33376534)
- [bisphenol A co-treated with Fulvestrant] results in increased methylation of RAD51B gene (PMID 31601247)
- [bisphenol A co-treated with Fulvestrant] results in decreased methylation of RAI14 gene (PMID 31601247)
- [Phenolsulfonphthalein deficiency co-treated with bisphenol A] results in increased expression of RALA protein (PMID 31629898)
- [Phenolsulfonphthalein deficiency co-treated with bisphenol A deficiency] results in increased expression of RALB protein (PMID 31629898)
- [bisphenol A co-treated with Fulvestrant] results in increased methylation of RALGDS gene (PMID 31601247)
- [[ginger extract results in increased abundance of Oils, Volatile] which co-treated with bisphenol A] affects the expression of RAP1B protein (PMID 33376534)
- [bisphenol A co-treated with Fulvestrant] results in increased methylation of RAP1GAP gene (PMID 31601247)
- [Phenolsulfonphthalein deficiency co-treated with bisphenol A deficiency] results in increased expression of RAP2B protein (PMID 31629898)
- [bisphenol A co-treated with Fulvestrant] results in decreased methylation of RAPGEF5 gene (PMID 31601247)
- [bisphenol A co-treated with Fulvestrant] results in increased methylation of RARA gene (PMID 31601247)
- 2-chloro-5-nitrobenzanilide inhibits the reaction [bisphenol A results in decreased expression of and results in decreased secretion of RARRES2 protein] (PMID 29653259)
- bisphenol A results in decreased expression of and results in decreased secretion of RARRES2 protein (PMID 29653259)
- Fulvestrant inhibits the reaction [bisphenol A results in decreased expression of and results in decreased secretion of RARRES2 protein] (PMID 29653259)
- [bisphenol A co-treated with Fulvestrant] results in decreased methylation of RASA1 gene (PMID 31601247)
- [bisphenol A co-treated with Fulvestrant] results in increased methylation of RASA2 gene (PMID 31601247)
- [bisphenol A co-treated with Fulvestrant] affects the methylation of RASA3 gene (PMID 31601247)
- [bisphenol A co-treated with Fulvestrant] results in decreased methylation of RASA4B gene (PMID 31601247)
- [bisphenol A co-treated with Fulvestrant] results in increased methylation of RASAL2 gene (PMID 31601247)
- [bisphenol A co-treated with Fulvestrant] results in increased methylation of RASGEF1A gene (PMID 31601247)
- [bisphenol A co-treated with Fulvestrant] results in decreased methylation of RASGRF1 gene (PMID 31601247)
- [bisphenol A co-treated with Fulvestrant] results in decreased methylation of RASGRP1 gene (PMID 31601247)
- [bisphenol A co-treated with Fulvestrant] results in decreased methylation of RASGRP3 gene (PMID 31601247)
- [Phenolsulfonphthalein deficiency co-treated with bisphenol A] results in increased expression of RASIP1 protein (PMID 31629898)
- [bisphenol A co-treated with Fulvestrant] results in increased methylation of RASL11B gene (PMID 31601247)
- [bisphenol A co-treated with Fulvestrant] results in increased methylation of RAVER2 gene (PMID 31601247)
- [bisphenol A co-treated with Fulvestrant] results in increased methylation of RB1 gene (PMID 31601247)
- Curcumin inhibits the reaction [bisphenol A results in increased phosphorylation of RB1 protein] (PMID 23222814)
- [naringenin metabolite co-treated with bisphenol A] results in increased expression of RB1 mRNA (PMID 36235125)
- [[ginger extract results in increased abundance of Oils, Volatile] which co-treated with bisphenol A] affects the expression of RBBP5 protein (PMID 33376534)
- [bisphenol A co-treated with Fulvestrant] results in increased methylation of RBFA gene (PMID 31601247)
- [bisphenol A co-treated with Fulvestrant] results in increased methylation of RBM15-AS1 gene (PMID 31601247)
- [bisphenol A co-treated with Fulvestrant] results in increased methylation of RBM20 gene (PMID 31601247)
- [bisphenol A co-treated with Fulvestrant] affects the methylation of RBM33 gene (PMID 31601247)
- [[ginger extract results in increased abundance of Oils, Volatile] which co-treated with bisphenol A] affects the expression of RBM42 protein (PMID 33376534)
- [bisphenol A co-treated with Fulvestrant] results in increased methylation of RBMS3 gene (PMID 31601247)
- [bisphenol A co-treated with Fulvestrant] results in increased methylation of RBPMS gene (PMID 31601247)
